Indole alkaloid biosynthesis (pathway)

ModelSEED model template for Gram-positive bacteria, version 7. Each reaction is followed by the functional roles that bring it into a model.

H2O + H+ + Strictosidine <=> Tryptamine + Secologanin (rxn02655; conditional)
H2O + Strictosidine <=> D-Glucose + Strictosidine aglycone (rxn02704; conditional)
NADP + Geissoschizine <=> NADPH + 4,21-Dehydrogeissoschizine (rxn02722; conditional)
4,21-Dehydrogeissoschizine <=> H+ + Cathenamine (rxn04078; gapfilling)
NADPH + H+ + Cathenamine <=> NADP + Ajmalicine (rxn04079; gapfilling)
H2O + Polyneuridine aldehyde => CO2 + Methanol + 16-Epivellosimine (rxn04058; conditional)
16-Epivellosimine <=> Vellosimine (rxn04059; gapfilling)
NADP + Sarpagan-17-ol <=> NADPH + H+ + Vellosimine (rxn04060; conditional)
NADPH + O2 + H+ + Sarpagan-17-ol => H2O + NADP + Sarpagine (rxn04061; conditional)
Strictosidine aglycone <=> Dialdehyde (rxn04076; gapfilling)
H+ + Dialdehyde <=> H2O + 4,21-Dehydrocorynantheine aldehyde (rxn04077; gapfilling)
4,21-Dehydrocorynantheine aldehyde <=> 4,21-Dehydrogeissoschizine (rxn04057; gapfilling)
4,21-Dehydrogeissoschizine <=> H+ + 19-epi-Cathenamine (rxn04104; gapfilling)
NADPH + H+ + 19-epi-Cathenamine <=> NADP + 19-epi-Ajmalicine (rxn04105; gapfilling)
Stemmadenine <=> H2O + H+ + Tabersonine (rxn04084; gapfilling)
NADPH + O2 + H+ + Tabersonine => H2O + NADP + 16-Hydroxytabersonine (rxn04086; conditional)
S-Adenosyl-L-methionine + 16-Hydroxytabersonine <=> S-Adenosyl-homocysteine + H+ + 16-Methoxytabersonine (rxn04114; conditional)
H2O + 16-Methoxytabersonine <=> 16-Methoxy-2,3-dihydro-3-hydroxytabersonine (rxn04087; gapfilling)
S-Adenosyl-L-methionine + 16-Methoxy-2,3-dihydro-3-hydroxytabersonine <=> S-Adenosyl-homocysteine + H+ + Deacetoxyvindoline (rxn02819; conditional)
O2 + 2-Oxoglutarate + Deacetoxyvindoline => CO2 + Succinate + Deacetylvindoline (rxn04088; conditional)
Acetyl-CoA + Deacetylvindoline => CoA + Vindoline (rxn02311; conditional)
Vindoline + Catharanthine <=> 3',4'-Anhydrovinblastine (rxn04089; gapfilling)
Stemmadenine <=> H2O + Catharanthine (rxn04085; gapfilling)
H2O + 3',4'-Anhydrovinblastine <=> Vinblastine (rxn04090; gapfilling)
NADP + 17-O-Acetylnorajmaline <=> NADPH + 2 H+ + 1,2-Dihydrovomilenine (rxn04109; conditional)
NADP + 1,2-Dihydrovomilenine <=> NADPH + H+ + Vomilenine (rxn04108; conditional)
UDP-glucose + Vomilenine <=> UDP + Raucaffricine (rxn04112; conditional)
H2O + Raucaffricine <=> D-Glucose + Vomilenine (rxn02631; conditional)
H2O + 17-O-Acetylnorajmaline <=> Acetate + H+ + Norajmaline (rxn04110; conditional)
S-Adenosyl-L-methionine + Norajmaline <=> S-Adenosyl-homocysteine + H+ + Ajmaline (rxn04111; gapfilling)
NADPH + H+ + Cathenamine <=> NADP + Tetrahydroalstonine (rxn04080; gapfilling)
NADPH + O2 + H+ + Tabersonine => H2O + NADP + Lochnericine (rxn04097; gapfilling)
H2O + Tabersonine <=> Minovincinine (rxn04100; gapfilling)
Acetyl-CoA + Minovincinine => CoA + Echitovenine (rxn04101; gapfilling)
Acetyl-CoA + 16-Epivellosimine => CoA + Vinorine (rxn04106; conditional)
NADPH + O2 + H+ + Vinorine => H2O + NADP + Vomilenine (rxn04107; conditional)